MNXR114358: myrcene,NADPH---hemoprotein reductase:O2 oxidoreductase (hydroxylating)

Reaction: beta-myrcene (MNXM2022) + [Reduced NADPH---hemoprotein reductase] (MNXM728239) + O2 (MNXM735438) = (4R)-ipsdienol (MNXM30116) + [Oxidized NADPH---hemoprotein reductase] (MNXM729103) + H2O (WATER)
Not balanced or not checked.
EC numbers: 1.14.14.31 (ipsdienol synthase)

The same reaction in each source database:
- KEGG R11055 (myrcene,NADPH---hemoprotein reductase:O2 oxidoreductase (hydroxylating)): Myrcene + [Reduced NADPH---hemoprotein reductase] + Oxygen <=> (R)-Ipsdienol + [Oxidized NADPH---hemoprotein reductase] + H2O
